Reactions with no subsystem in Zymomonas mobilis (part 5 of 5)
Subsystem of Zymomonas mobilis ZM4 (BioModels BIOMD0000001088), a genome-scale metabolic model of Zymomonas mobilis. It holds 346 reactions and 187 genes.

275. hydroxysqualene dehydroxylase, EC 1.17.8.1
   H2O;Water + FAD; Flavin adenine dinucleotide + Squalene; Spinacene; Supraene ⇌ FADH2 + Hydroxysqualene;12-Hydroxysqualene  (cytoplasm)
   Genes: Q5NP65

276. 4-sulfomuconolactone hydrolase, EC 3.1.1.92
   H2O;Water + 4-Sulfolactone; 4-Carboxymethyl-4-sulfobut-2-en-4-olide; 4-Sulfomuconolactone → H+;Hydron + 2-Maleylacetate; 4-Oxohex-2-enedioate; Maleylacetate + HSO3-; Hydrogen sulfite; Bisulfite  (cytoplasm)

277. gluconolactonase, EC 3.1.1.17
   H2O;Water + epsilon-Caprolactone; 6-Hexanolide; 1-Oxa-2-oxocycloheptane; 2-Oxepanone; Hexano-6-lactone ⇌ 6-Hydroxyhexanoic acid; 6-Hydroxyhexanoate  (cytoplasm)
   Genes: Q01578

278. 3-methylfumaryl-CoA hydratase, EC 4.2.1.153
   H2O;Water + 3-Methylfumaryl-CoA; (E)-3-Carboxybut-2-enoyl-CoA; Mesaconyl-C4-CoA ⇌ (3S)-Citramalyl-CoA; L-Citramalyl-CoA; (S)-Citramalyl-CoA; (3S)-3-Carboxy-3-hydroxybutanoyl-CoA  (cytoplasm)
   Genes: Q5NQ95

279. nucleoside-triphosphatase, EC 3.6.1.15
   H2O;Water + ATP; Adenosine 5'-triphosphate → ADP; Adenosine 5'-diphosphate + Orthophosphate; Phosphate; Phosphoric acid; Orthophosphoric acid + H+;Hydron  (cytoplasm)

280. squalene-hopene cyclase, EC 5.4.99.17
   Squalene; Spinacene; Supraene → Diploptene; 22(29)-Hopene; Hop-22(29)-ene  (cytoplasm)
   Genes: P33990 or Q5NM88

281. R16
   Diploptene; 22(29)-Hopene; Hop-22(29)-ene → Tetrahydroxybacteriohopanetetrol  (cytoplasm)

282. R17
   UDP-N-acetyl-alpha-D-glucosamine; UDP-N-acetyl-D-glucosamine; UDP-N-acetylglucosamine + Tetrahydroxybacteriohopanetetrol → Tetrahydroxybacteriohopane-ether + Tetrahydroxybacteriohopane-glucosamine  (cytoplasm)

283. R18
   Tetrahydroxybacteriohopane-glucosamine ⇌ Tetrahydroxybacteriohopane-ether  (cytoplasm)

284. (E)-4-hydroxy-3-methylbut-2-enyl-diphosphate synthase, EC 1.17.7.1
   2 Reduced ferredoxin; Reduced ferredoxin [iron-sulfur] cluster + 2-C-Methyl-D-erythritol 2,4-cyclodiphosphate; 3-Methyl-1,2,3,4-tetrahydroxybutane-1,3-cyclic bisphosphate → H2O;Water + H+;Hydron + 2 Oxidized ferredoxin; Oxidized ferredoxin [iron-sulfur] cluster + 1-Hydroxy-2-methyl-2-butenyl 4-diphosphate; (E)-4-Hydroxy-3-methyl-but-2-enyl diphosphate; (E)-4-Hydroxy-3-methylbut-2-en-1-yl diphosphate  (cytoplasm)
   Genes: Q5NR50

285. 2-polyprenyl-6-hydroxyphenyl methylase, EC 2.1.1.222
   S-Adenosyl-L-methionine; S-Adenosylmethionine; AdoMet; SAM + 2-Octaprenyl-6-hydroxyphenol; 3-Octaprenylcatechol → S-Adenosyl-L-homocysteine; S-Adenosylhomocysteine + H+;Hydron + 2-Octaprenyl-6-methoxyphenol  (cytoplasm)
   Genes: Q5NLY2

286. adenosylmethionine-8-amino-7-oxononanoate aminotransferase, EC 2.6.1.62
   S-Adenosyl-L-methionine; S-Adenosylmethionine; AdoMet; SAM + 8-Amino-7-oxononanoate; 8-Amino-7-oxononanoic acid; 7-Keto-8-aminopelargonic acid; KAPA → 7,8-Diaminononanoate; 7,8-Diaminopelargonic acid; DAPA + S-Adenosyl-4-methylthio-2-oxobutanoate  (cytoplasm)
   Genes: Q5NL68

287. glycerol-3-phosphate acyltransferase, EC 2.3.1.15
   sn-Glycerol 3-phosphate; Glycerophosphoric acid; D-Glycerol 1-phosphate + 0.013 Octadecanoyl-[acyl-carrier protein]; Stearoyl-[acyl-carrier protein] + 0.007 Dodecanoyl-[acyl-carrier protein] + 0.42 Tetradecanoyl-[acp]; Tetradecanoyl-[acyl-carrier protein]; Myristoyl-[acyl-carrier protein] + 0.254 Hexadecanoyl-[acp]; Hexadecanoyl-[acyl-carrier protein]; Palmitoyl-[acyl-carrier protein] + 0.007 cis-tetradec-7-enoyl-[acyl-carrier protein] (n-C14:1) + 0.175 cis-hexadec-9-enoyl-[acyl-carrier protein] (n-C16:1) + 0.112 cis-octadec-11-enoyl-[acyl-carrier protein] (n-C18:1) → Acyl-carrier protein; ACP; [Acyl-carrier protein]; Holo-[acyl-carrier protein] + 1-Acyl-sn-glycerol 3-phosphate; 2-Lysophosphatidate; Lysophosphatidate; Lysophosphatidic acid  (cytoplasm)

288. 1-acyl-sn-glycerol-3-phosphate acyltransferase, EC 2.3.1.51
   1-Acyl-sn-glycerol 3-phosphate; 2-Lysophosphatidate; Lysophosphatidate; Lysophosphatidic acid + 0.013 Octadecanoyl-[acyl-carrier protein]; Stearoyl-[acyl-carrier protein] + 0.007 Dodecanoyl-[acyl-carrier protein] + 0.42 Tetradecanoyl-[acp]; Tetradecanoyl-[acyl-carrier protein]; Myristoyl-[acyl-carrier protein] + 0.254 Hexadecanoyl-[acp]; Hexadecanoyl-[acyl-carrier protein]; Palmitoyl-[acyl-carrier protein] + 0.007 cis-tetradec-7-enoyl-[acyl-carrier protein] (n-C14:1) + 0.175 cis-hexadec-9-enoyl-[acyl-carrier protein] (n-C16:1) + 0.112 cis-octadec-11-enoyl-[acyl-carrier protein] (n-C18:1) → Acyl-carrier protein; ACP; [Acyl-carrier protein]; Holo-[acyl-carrier protein] + Phosphatidate; Phosphatidic acid; 1,2-Diacyl-sn-glycerol 3-phosphate; 3-sn-Phosphatidate  (cytoplasm)

289. 1-acyl-sn-glycerol-3-phosphate acyltransferase, EC 2.3.1.51
   Acyl-CoA; Acyl coenzyme A + 1-Acyl-sn-glycerol 3-phosphate; 2-Lysophosphatidate; Lysophosphatidate; Lysophosphatidic acid → CoA; Coenzyme A; CoA-SH + 6 H+;Hydron + Phosphatidate; Phosphatidic acid; 1,2-Diacyl-sn-glycerol 3-phosphate; 3-sn-Phosphatidate  (cytoplasm)
   Genes: Q5NQG1

290. R34
   1-Acyl-sn-glycerol 3-phosphate; 2-Lysophosphatidate; Lysophosphatidate; Lysophosphatidic acid + 0.1 Tetradecanoyl-[acp]; Tetradecanoyl-[acyl-carrier protein]; Myristoyl-[acyl-carrier protein] + 0.1 Hexadecanoyl-[acp]; Hexadecanoyl-[acyl-carrier protein]; Palmitoyl-[acyl-carrier protein] + 0.02 cis-hexadec-9-enoyl-[acyl-carrier protein] (n-C16:1) + 0.78 cis-octadec-11-enoyl-[acyl-carrier protein] (n-C18:1) → Acyl-carrier protein; ACP; [Acyl-carrier protein]; Holo-[acyl-carrier protein] + Phosphatidate; Phosphatidic acid; 1,2-Diacyl-sn-glycerol 3-phosphate; 3-sn-Phosphatidate  (cytoplasm)

291. CDP-diacylglycerol-glycerol-3-phosphate 3-phosphatidyltransferase, EC 2.7.8.5
   sn-Glycerol 3-phosphate; Glycerophosphoric acid; D-Glycerol 1-phosphate + CDP-diacylglycerol; CDP-1,2-diacylglycerol; 1,2-Diacyl-sn-glycero-3-cytidine-5'-diphosphate → CMP; Cytidine-5'-monophosphate; Cytidylic acid + 3 H+;Hydron + Phosphatidylglycerophosphate; 3(3-sn-Phosphatidyl)-sn-glycerol 1-phosphate; 3(3-Phosphatidyl-)L-glycerol 1-phosphate; 1,2-Diacyl-sn-glycero-3-phospho-sn-glycerol 3'-phosphate  (cytoplasm)
   Genes: Q5NRD4

292. glycerol-3-phosphate acyltransferase PlsX or glycerol-3-phosphate acyltransferase PlsY, EC 2.3.1.15
   Acyl-CoA; Acyl coenzyme A + sn-Glycerol 3-phosphate; Glycerophosphoric acid; D-Glycerol 1-phosphate → CoA; Coenzyme A; CoA-SH + 2 H+;Hydron + 1-Acyl-sn-glycerol 3-phosphate; 2-Lysophosphatidate; Lysophosphatidate; Lysophosphatidic acid  (cytoplasm)
   Genes: Q5NL86 or Q5NN91

293. R33
   sn-Glycerol 3-phosphate; Glycerophosphoric acid; D-Glycerol 1-phosphate + 0.1 Tetradecanoyl-[acp]; Tetradecanoyl-[acyl-carrier protein]; Myristoyl-[acyl-carrier protein] + 0.1 Hexadecanoyl-[acp]; Hexadecanoyl-[acyl-carrier protein]; Palmitoyl-[acyl-carrier protein] + 0.02 cis-hexadec-9-enoyl-[acyl-carrier protein] (n-C16:1) + 0.78 cis-octadec-11-enoyl-[acyl-carrier protein] (n-C18:1) → Acyl-carrier protein; ACP; [Acyl-carrier protein]; Holo-[acyl-carrier protein] + 1-Acyl-sn-glycerol 3-phosphate; 2-Lysophosphatidate; Lysophosphatidate; Lysophosphatidic acid  (cytoplasm)

294. phosphatidyl-N-methylethanolamine N-methyltransferase or methylene-fatty-acyl-phospholipid synthase, EC 2.1.1.71, 2.1.1.16
   S-Adenosyl-L-methionine; S-Adenosylmethionine; AdoMet; SAM + Phosphatidyl-N-methylethanolamine → S-Adenosyl-L-homocysteine; S-Adenosylhomocysteine + H+;Hydron + Phosphatidyl-N-dimethylethanolamine  (cytoplasm)

295. phosphatidyl-N-methylethanolamine N-methyltransferase or methylene-fatty-acyl-phospholipid synthase, EC 2.1.1.71, 2.1.1.16
   S-Adenosyl-L-methionine; S-Adenosylmethionine; AdoMet; SAM + Phosphatidyl-N-dimethylethanolamine → S-Adenosyl-L-homocysteine; S-Adenosylhomocysteine + H+;Hydron + phosphatidylcholine; Lecithin; Phosphatidyl-N-trimethylethanolamine; 1,2-Diacyl-sn-glycero-3-phosphocholine; Choline phosphatide; 3-sn-Phosphatidylcholine  (cytoplasm)

296. R32
   0.25 phosphatidylcholine; Lecithin; Phosphatidyl-N-trimethylethanolamine; 1,2-Diacyl-sn-glycero-3-phosphocholine; Choline phosphatide; 3-sn-Phosphatidylcholine + 0.054 Phosphatidylglycerol; 3-(3-sn-Phosphatidyl)glycerol; 3(3-Phosphatidyl-)glycerol; PtdGro + 0.655 Phosphatidylethanolamine; (3-Phosphatidyl)ethanolamine; (3-Phosphatidyl)-ethanolamine; Cephalin; O-(1-beta-Acyl-2-acyl-sn-glycero-3-phospho)ethanolamine; 1-Acyl-2-acyl-sn-glycero-3-phosphoethanolamine; L-1-Phosphatidylethanolamine + 0.141 1-Phosphatidyl-D-myo-inositol; 1-Phosphatidyl-1D-myo-inositol; 1-Phosphatidyl-myo-inositol; Phosphatidyl-1D-myo-inositol; (3-Phosphatidyl)-1-D-inositol; 1,2-Diacyl-sn-glycero-3-phosphoinositol; Phosphatidylinositol + 0.118 Cardiolipin(biomass component); Diphosphatidylglycerol; 1',3'-Bis(1,2-diacyl-sn-glycero-3-phospho)-sn-glycerol → Phospholipid (biomass component)  (cytoplasm)

297. R28
   (R)-Acetoin; (R)-2-Acetoin; (R)-3-Hydroxy-2-butanone; (R)-Dimethylketol; (R)-3-Hydroxybutan-2-one ⇌ Acetoin; 2-Acetoin; 3-Hydroxybutan-2-one; 3-Hydroxy-2-butanone; Dimethylketol  (cytoplasm)

298. R27
   (S)-Acetoin; (S)-2-Acetoin ⇌ Acetoin; 2-Acetoin; 3-Hydroxybutan-2-one; 3-Hydroxy-2-butanone; Dimethylketol  (cytoplasm)

299. hydroxypyruvate isomerase, EC 5.3.1.22
   Hydroxypyruvate; Hydroxypyruvic acid; 3-Hydroxypyruvate; 3-Hydroxypyruvic acid ⇌ 2-Hydroxy-3-oxopropanoate;Tartronate semialdehyde  (cytoplasm)

300. ceramide glucosyltransferase, EC 2.4.1.80
   UDP-glucose; UDPglucose; UDP-D-glucose; Uridine diphosphate glucose; UDP-alpha-D-glucose + N-Acylsphingosine; Ceramide → UDP; Uridine 5'-diphosphate + H+;Hydron + beta-D-Glucosyl-(1<->1)-ceramide; Glucosylceramide; Glucocerebroside; D-Glucosyl-N-acylsphingosine  (cytoplasm)
   Genes: Q5NNW4

301. cyclohexadienyl dehydrogenase, EC 1.3.1.43
   NAD+; NAD; Nicotinamide adenine dinucleotide; DPN; Diphosphopyridine nucleotide; Nadide; beta-NAD+ + L-Arogenate; L-Arogenic acid; Pretyrosine → NADH; DPNH; Reduced nicotinamide adenine dinucleotide + CO2; Carbon dioxide + L-Tyrosine; (S)-3-(p-Hydroxyphenyl)alanine; (S)-2-Amino-3-(p-hydroxyphenyl)propionic acid; Tyrosine  (cytoplasm)
   Genes: Q04983

302. succinylornithine transaminase, EC 2.6.1.81
   2-Oxoglutarate; Oxoglutaric acid; 2-Ketoglutaric acid; alpha-Ketoglutaric acid + N2-Succinyl-L-ornithine; (2S)-5-Amino-2-(3-carboxypropanoylamino)pentanoic acid → L-Glutamate; L-Glutamic acid; L-Glutaminic acid; Glutamate + N-Succinyl-L-glutamate 5-semialdehyde; (2S)-2-(3-Carboxypropanoylamino)-5-oxopentanoic acid  (cytoplasm)

303. cysteine synthase, EC 2.5.1.47
   Thiosulfate; Hyposulfite + Thioredoxin; Reduced thioredoxin + O-Acetyl-L-serine; O3-Acetyl-L-serine → Acetate; Acetic acid; Ethanoic acid + 3 H+;Hydron + Sulfite; Sulfurous acid + L-Cysteine; L-2-Amino-3-mercaptopropionic acid + Thioredoxin disulfide; Oxidized thioredoxin; Thioredoxin sulfide  (cytoplasm)
   Genes: Q5NPI8 and Q5NPB5

304. cysteine synthase, EC 2.5.1.47
   O-Acetyl-L-serine; O3-Acetyl-L-serine + Hydrogen selenide; Selenide → Acetate; Acetic acid; Ethanoic acid + L-Selenocysteine  (cytoplasm)
   Genes: Q5NPI8 and Q5NPB5

305. membrane D-lactate dehydrogenase, EC 1.1.5.12
   (R)-Lactate; D-Lactate; D-Lactic acid; D-2-Hydroxypropanoic acid; D-2-Hydroxypropionic acid + Ubiquinone; Coenzyme Q; CoQ; Q → Pyruvate; Pyruvic acid; 2-Oxopropanoate; 2-Oxopropanoic acid; Pyroracemic acid + Ubiquinol; QH2; CoQH2  (cytoplasm)
   Genes: Q5NQX4

306. arabinose-5-phosphate isomerase, EC 5.3.1.13
   D-Arabinose 5-phosphate ⇌ D-Ribulose 5-phosphate  (cytoplasm)
   Genes: Q5NMA6

307. D-sorbitol dehydrogenase (acceptor), EC 1.1.99.21
   L-Sorbose; L-xylo-Hexulose + FADH2 → FAD; Flavin adenine dinucleotide + D-Sorbitol; D-Glucitol; L-Gulitol; Sorbitol  (cytoplasm)
   Genes: Q5NPE8 or (Q5NN02 and Q5NN00)

308. gluconate 2-dehydrogenase, EC 1.1.99.3
   FAD; Flavin adenine dinucleotide + D-Gluconic acid; D-Gluconate; D-gluco-Hexonic acid ⇌ FADH2 + 2-Keto-D-gluconic acid; 2-Dehydro-D-gluconate; 2-Dehydro-D-gluconic acid; alpha-D-arabino-2 Hexulosonic acid  (cytoplasm)

309. UDP-glucuronate 5'-epimerase, EC 5.1.3.12
   UDP-glucuronate; UDPglucuronate; UDP-D-glucuronate; UDP-alpha-D-glucuronate → UDP-L-iduronate  (cytoplasm)
   Genes: Q5NNZ5

310. glucosamine kinase, EC 2.7.1.8
   ATP; Adenosine 5'-triphosphate + D-Glucosamine; Chitosamine; 2-Amino-2-deoxy-D-glucose → ADP; Adenosine 5'-diphosphate + H+;Hydron + D-Glucosamine 6-phosphate; D-Glucosamine phosphate  (cytoplasm)
   Genes: Q5NNB7

311. catalase, EC 1.11.1.6
   Hydrogen peroxide; H2O2; Oxydol + Methanol; Methyl alcohol; CH3OH → 2 H2O;Water + Formaldehyde; Methanal; Oxomethane; Oxomethylene; Methylene oxide; Formalin  (cytoplasm)
   Genes: Q5NP18

312. 3-methyl-2-oxobutanoate hydroxymethyltransferase, EC 2.1.2.11
   2-Dehydropantoate ⇌ Formaldehyde; Methanal; Oxomethane; Oxomethylene; Methylene oxide; Formalin + 3-Methyl-2-oxobutanoic acid; 3-Methyl-2-oxobutyric acid; 3-Methyl-2-oxobutanoate; 2-Oxo-3-methylbutanoate; 2-Oxoisovalerate; 2-Oxoisopentanoate; alpha-Ketovaline; 2-Ketovaline; 2-Keto-3-methylbutyric acid  (cytoplasm)
   Genes: Q5NL34 or Q5NL16

313. riboascleoside-triphosphate reductase, EC 1.17.4.2
   GTP; Guanosine 5'-triphosphate + Thioredoxin; Reduced thioredoxin → H2O;Water + dGTP; 2'-Deoxyguanosine 5'-triphosphate; Deoxyguanosine 5'-triphosphate; Deoxyguanosine triphosphate + Thioredoxin disulfide; Oxidized thioredoxin; Thioredoxin sulfide  (cytoplasm)
   Genes: Q5NNR1

314. R29
   4.4 ATP; Adenosine 5'-triphosphate + 0.869 dATP; 2'-Deoxyadenosine 5'-triphosphate; Deoxyadenosine 5'-triphosphate; Deoxyadenosine triphosphate + 0.75 dGTP; 2'-Deoxyguanosine 5'-triphosphate; Deoxyguanosine 5'-triphosphate; Deoxyguanosine triphosphate + 0.75 dCTP; Deoxycytidine 5'-triphosphate; Deoxycytidine triphosphate; 2'-Deoxycytidine 5'-triphosphate + 0.869 dTTP; Deoxythymidine triphosphate; Deoxythymidine 5'-triphosphate; TTP → 4.4 ADP; Adenosine 5'-diphosphate + 4.4 Orthophosphate; Phosphate; Phosphoric acid; Orthophosphoric acid + 3.237 Diphosphate; Diphosphoric acid; Pyrophosphate; Pyrophosphoric acid; PPi + DNA(biomass component); DNAn; DNAn+1; (Deoxyribonucleotide)n; (Deoxyribonucleotide)m; (Deoxyribonucleotide)n+m; Deoxyribonucleic acid  (cytoplasm)

315. ribonucleoside-triphosphate reductase, EC 1.17.4.2
   ATP; Adenosine 5'-triphosphate + Thioredoxin; Reduced thioredoxin → H2O;Water + dATP; 2'-Deoxyadenosine 5'-triphosphate; Deoxyadenosine 5'-triphosphate; Deoxyadenosine triphosphate + Thioredoxin disulfide; Oxidized thioredoxin; Thioredoxin sulfide  (cytoplasm)
   Genes: Q5NNR1

316. ribonucleoside-triphosphate reductase, EC 1.17.4.2
   UTP; Uridine 5'-triphosphate; Uridine triphosphate + Thioredoxin; Reduced thioredoxin → H2O;Water + Thioredoxin disulfide; Oxidized thioredoxin; Thioredoxin sulfide + dUTP; 2'-Deoxyuridine 5'-triphosphate  (cytoplasm)
   Genes: Q5NNR1

317. ribonucleoside-triphosphate reductase, EC 1.17.4.2
   CTP; Cytidine 5'-triphosphate; Cytidine triphosphate + Thioredoxin; Reduced thioredoxin → H2O;Water + Thioredoxin disulfide; Oxidized thioredoxin; Thioredoxin sulfide + dCTP; Deoxycytidine 5'-triphosphate; Deoxycytidine triphosphate; 2'-Deoxycytidine 5'-triphosphate  (cytoplasm)
   Genes: Q5NNR1

318. dihydoorotic acid dehydrogenase (quinone8), EC 1.3.5.2
   (S)-Dihydroorotate; (S)-4,5-Dihydroorotate; L-Dihydroorotate; L-Dihydroorotic acid; Dihydro-L-orotic acid + Ubiquinone; Coenzyme Q; CoQ; Q → Orotate; Orotic acid; Uracil-6-carboxylic acid + Ubiquinol; QH2; CoQH2  (cytoplasm)

319. aspartate racemase, EC 5.1.1.13
   L-Aspartate; L-Aspartic acid; 2-Aminosuccinic acid; L-Asp → D-Aspartate; D-Aspartic acid  (cytoplasm)
   Genes: H2VFR4 or Q5NNC8

320. aspartate 4-decarboxylase, EC 4.1.1.12
   3-Sulfino-L-alanine; L-Cysteinesulfinic acid; 3-Sulphino-L-alanine; 3-Sulfinoalanine → L-Alanine; L-2-Aminopropionic acid; L-alpha-Alanine + Sulfur dioxide  (cytoplasm)
   Genes: Q5NLV4

321. 3-isopropylmalate or (R)-2-methylmalate dehydratase large AND small subunit, EC 4.2.1.33, 4.2.1.35
   alpha-Isopropylmalate; (2S)-2-Isopropylmalate; (2S)-2-Hydroxy-2-isopropylsuccinic acid; 2-Isopropylmalic acid; 3-Carboxy-3-hydroxy-4-methylpentanoate; 3-Carboxy-3-hydroxyisocaproate ⇌ (2R,3S)-3-Isopropylmalate; 3-Isopropylmalate; 3-Carboxy-2-hydroxy-4-methylpentanoate; 2-D-threo-Hydroxy-3-carboxy-isocaproate  (cytoplasm)
   Genes: Q5NRC5 and Q5NRC4

322. arginine N-succinyltransferase, EC 2.3.1.109
   L-Arginine; (S)-2-Amino-5-guanidinovaleric acid; L-Arg + Succinyl-CoA; Succinyl coenzyme A → CoA; Coenzyme A; CoA-SH + H+;Hydron + N2-Succinyl-L-arginine; (2S)-2-(3-Carboxypropanoylamino)-5-(diaminomethylideneamino)pentanoic acid  (cytoplasm)
   Genes: Q5NPS9

323. aromatic-amino-acid transaminase, EC 2.6.1.57
   L-Aspartate; L-Aspartic acid; 2-Aminosuccinic acid; L-Asp + Prephenate; Prephenic acid → Oxaloacetate; Oxalacetic acid; Oxaloacetic acid; 2-Oxobutanedioic acid; 2-Oxosuccinic acid; keto-Oxaloacetate + L-Arogenate; L-Arogenic acid; Pretyrosine  (cytoplasm)
   Genes: Q5NNZ9

324. R13
   Undecaprenyl-diphospho-N-acetylmuramoyl-(N-acetylglucosamine)-L-alanyl-D-glutamyl-meso-2,6-diaminopimeloyl-D-alanyl-D-alanine → Peptidoglycan(biomass component); Peptideglycan; Murein; Mucopeptide + di-trans,poly-cis-Undecaprenyl diphosphate; Undecaprenyl diphosphate; Bactoprenyl diphosphate; ditrans,octacis-Undecaprenyl diphosphate  (cytoplasm)

325. dolichol-phosphate mannosyltransferase, EC 2.4.1.83
   GDP-mannose; GDP-D-mannose; GDP-alpha-D-mannose + Dolichyl phosphate; Dolichol phosphate ⇌ GDP; Guanosine 5'-diphosphate; Guanosine diphosphate + Dolichyl phosphate D-mannose; Dolichyl D-mannosyl phosphate  (cytoplasm)
   Genes: Q5NQ78

326. phosphomethylpyrimidine synthase, EC 4.1.99.17
   S-Adenosyl-L-methionine; S-Adenosylmethionine; AdoMet; SAM + Aminoimidazole ribotide; AIR; 1-(5'-Phosphoribosyl)-5-aminoimidazole; 5'-Phosphoribosyl-5-aminoimidazole; 1-(5-Phospho-D-ribosyl)-5-aminoimidazole; 5-Amino-1-(5-phospho-D-ribosyl)imidazole → Formate; Methanoic acid; Formic acid + L-Methionine; Methionine; L-2-Amino-4methylthiobutyric acid + 2 H+;Hydron + CO; Carbon monoxide + 4-Amino-2-methyl-5-phosphomethylpyrimidine; 4-Amino-5-phosphomethyl-2-methylpyrimidine + 5'-Deoxyadenosine  (cytoplasm)
   Genes: Q5NR58

327. D-alanine transaminase
   Pyridoxal phosphate; Pyridoxal 5-phosphate; Pyridoxal 5'-phosphate; PLP + D-Alanine; D-2-Aminopropionic acid; D-Ala → Pyruvate; Pyruvic acid; 2-Oxopropanoate; 2-Oxopropanoic acid; Pyroracemic acid + Pyridoxamine phosphate; Pyridoxamine 5-phosphate; Pyridoxamine 5'-phosphate  (cytoplasm)

328. protoporphyrinogen oxidase (aerobic), EC 1.3.3.4
   1.5 Oxygen; + Protoporphyrinogen IX → 3 H2O;Water + Protoporphyrin; Protoporphyrin IX; Porphyrinogen IX  (cytoplasm)

329. demethylmenaquinone methyltransferase, EC 2.1.1.163
   S-Adenosyl-L-methionine; S-Adenosylmethionine; AdoMet; SAM + 2-Phytyl-1,4-naphthoquinone; Demethylphylloquinone → S-Adenosyl-L-homocysteine; S-Adenosylhomocysteine + H+;Hydron + Phylloquinone; Vitamin K1; Phytonadione; 2-Methyl-3-phytyl-1,4-naphthoquinone  (cytoplasm)
   Genes: Q9X3X2

330. demethylmenaquinone methyltransferase, EC 2.1.1.163
   S-Adenosyl-L-methionine; S-Adenosylmethionine; AdoMet; SAM + Demethylmenaquinol → S-Adenosyl-L-homocysteine; S-Adenosylhomocysteine + H+;Hydron + Menaquinol; Reduced menaquinone; Vitamin K2 hydroquinone; Reduced vitamin K2  (cytoplasm)
   Genes: Q9X3X2

331. flavin prenyltransferase, EC 2.5.1.129
   Reduced FMN;FMNH2 + Dimethylallyl phosphate → Orthophosphate; Phosphate; Phosphoric acid; Orthophosphoric acid + H+;Hydron + Prenylated FMNH2;Reduced prFMN  (cytoplasm)

332. Chorismate pyruvate lyase, EC 4.1.3.40
   Chorismate; Chorismic acid; (3R,4R)-3-[(1-Carboxyethenyl)oxy]-4-hydroxycyclohexa-1,5-diene-1-carboxylate → Pyruvate; Pyruvic acid; 2-Oxopropanoate; 2-Oxopropanoic acid; Pyroracemic acid + 4-Hydroxybenzoate; Hydroxybenzoic acid; 4-Hydroxybenzoic acid; Hydroxybenzenecarboxylic acid  (cytoplasm)

333. 4-hydroxybenzoate polyprenyltransferase, EC 2.5.1.39
   4-Hydroxybenzoate; Hydroxybenzoic acid; 4-Hydroxybenzoic acid; Hydroxybenzenecarboxylic acid + all-trans-Octaprenyl diphosphate; Farnesylfarnesylgeraniol → Diphosphate; Diphosphoric acid; Pyrophosphate; Pyrophosphoric acid; PPi + 3-Octaprenyl-4-hydroxybenzoate; 4-Hydroxy-3-octaprenylbenzoate  (cytoplasm)
   Genes: Q5NML7

334. ubiquinone biosynthesis monooxygenase Coq6, EC 1.14.13.-
   Oxygen; + 2-Hexaprenyl-6-methoxyphenol → H2O;Water + 2-Hexaprenyl-6-methoxy-1,4-benzoquinone  (cytoplasm)

335. 2-methoxy-6-polyprenyl-1,4-benzoquinol methylase, EC 2.1.1.201
   S-Adenosyl-L-methionine; S-Adenosylmethionine; AdoMet; SAM + 2-Hexaprenyl-6-methoxy-1,4-benzoquinone → S-Adenosyl-L-homocysteine; S-Adenosylhomocysteine + H+;Hydron + 2-Hexaprenyl-3-methyl-6-methoxy-1,4-benzoquinone  (cytoplasm)
   Genes: Q9X3X2

336. octaprenyl-diphosphate synthase
   5 Isopentenyl diphosphate; delta3-Isopentenyl diphosphate; delta3-Methyl-3-butenyl diphosphate + trans,trans-Farnesyl diphosphate; Farnesyl diphosphate; Farnesyl pyrophosphate; 2-trans,6-trans-Farnesyl diphosphate; (2E,6E)-Farnesyl diphosphate → 5 Diphosphate; Diphosphoric acid; Pyrophosphate; Pyrophosphoric acid; PPi + all-trans-Octaprenyl diphosphate; Farnesylfarnesylgeraniol  (cytoplasm)
   Genes: Q5NQ17

337. mandelate racemase, EC 5.1.2.2
   (S)-Mandelate;(S)-2-Hydroxy-2-phenylacetic acid;(S)-2-Hydroxy-2-phenylacetate;(S)-Mandelic acid ⇌ (R)-Mandelate;(R)-2-Hydroxy-2-phenylacetic acid;(R)-2-Hydroxy-2-phenylacetate;(R)-Mandelic acid  (cytoplasm)
   Genes: Q5NN22

338. L-Ala-D/L-Glu epimerase, EC 5.1.1.20
   L-Alanyl-D-glutamate ⇌ L-Alanyl-L-glutamate  (cytoplasm)
   Genes: Q5NN58

339. R25
   D-Fructose 1,6-bisphosphate ⇌ beta-D-Fructose 1,6-bisphosphate  (cytoplasm)

340. R26
   alpha-Aminopropiononitrile ⇌ 3-Aminopropiononitrile; beta-Aminopropionitrile  (cytoplasm)

341. R30
   0.667 ATP; Adenosine 5'-triphosphate + 0.929 GTP; Guanosine 5'-triphosphate + 0.718 CTP; Cytidine 5'-triphosphate; Cytidine triphosphate + 0.786 UTP; Uridine 5'-triphosphate; Uridine triphosphate → 1.24 ADP; Adenosine 5'-diphosphate + 1.24 Orthophosphate; Phosphate; Phosphoric acid; Orthophosphoric acid + 3.1 Diphosphate; Diphosphoric acid; Pyrophosphate; Pyrophosphoric acid; PPi + RNA; RNAn; RNAn+1; RNA(linear); (Ribonucleotide)n; (Ribonucleotide)m; (Ribonucleotide)n+m; Ribonucleic acid  (cytoplasm)

342. 2-dehydro-3-deoxyphosphogluconate aldolase, EC 4.1.2.14
   2-Dehydro-3-deoxy-6-phospho-D-gluconate; 6-Phospho-2-dehydro-3-deoxy-D-gluconate; 2-Keto-3-deoxy-6-phosphogluconate; 2-Dehydro-3-deoxy-D-gluconate 6-phosphate → Pyruvate; Pyruvic acid; 2-Oxopropanoate; 2-Oxopropanoic acid; Pyroracemic acid + D-Glyceraldehyde 3-phosphate; (2R)-2-Hydroxy-3-(phosphonooxy)-propanal; Glyceraldehyde 3-phosphate  (cytoplasm)
   Genes: Q00384

343. phosphogluconate dehydratase, EC 4.2.1.12
   6-Phospho-D-gluconate → H2O;Water + 2-Dehydro-3-deoxy-6-phospho-D-gluconate; 6-Phospho-2-dehydro-3-deoxy-D-gluconate; 2-Keto-3-deoxy-6-phosphogluconate; 2-Dehydro-3-deoxy-D-gluconate 6-phosphate  (cytoplasm)
   Genes: P21909

344. levansucrase, EC 2.4.1.10
   external Sucrose; Cane sugar; Saccharose; 1-alpha-D-Glucopyranosyl-2-beta-D-fructofuranoside + external D-Fructose; Levulose; Fruit sugar; D-arabino-Hexulose ⇌ external D-Glucose; Grape sugar; Dextrose; Glucose; D-Glucopyranose + Levan, (2,6-beta-D-Fructosyl)n; Levan n; 2,6-beta-D-Fructan  (extracellular)
   Genes: P0DJA3

345. glucose-fructose oxidoreductase, EC 1.1.99.28
   external D-Glucose; Grape sugar; Dextrose; Glucose; D-Glucopyranose + external D-Fructose; Levulose; Fruit sugar; D-arabino-Hexulose → external D-Glucono-1,5-lactone; Gluconic lactone; Gluconic acid lactone; 1,5-Gluconolactone; delta-Gluconolactone; D-Gluconolactone; Gluconolactone + external D-Sorbitol; D-Glucitol; L-Gulitol; Sorbitol  (extracellular)
   Genes: Q07982

346. levansucrase, EC 2.4.1.10
   external D-Glucose; Grape sugar; Dextrose; Glucose; D-Glucopyranose + Levan,(2,6-beta-D-Fructosyl)n+1 ⇌ external Sucrose; Cane sugar; Saccharose; 1-alpha-D-Glucopyranosyl-2-beta-D-fructofuranoside + Levan, (2,6-beta-D-Fructosyl)n; Levan n; 2,6-beta-D-Fructan  (extracellular)
   Genes: P0DJA3